Organism: Homo sapiens
Source: OmniPath curated transcription factor targets

Targets, with the resources that list them (4):
- AFP (alpha fetoprotein): CollecTRI, DoRothEA, ExTRI, GEREDB, GOA, SIGNOR, TRRUST; PMID 11314020, 11786962, 14654895, 15671546, 15750593, 17671116, 18312352, 25105025 and 1 more
- CDKN1A (cyclin dependent kinase inhibitor 1A): CollecTRI, DoRothEA, ExTRI, GEREDB, TRRUST; PMID 14978340, 15750593, 20599712
- MUC5AC (mucin 5AC, oligomeric mucus/gel-forming): CollecTRI, DoRothEA, DoRothEA-A, ExTRI, HTRI, HTRIdb, TRRUST; PMID 17330845
- MYB (MYB proto-oncogene, transcription factor): CollecTRI, DoRothEA, TRRUST; PMID 15750593

Transcription factor: ZFHX3 (zinc finger homeobox 3)
